Enzyme: dimethylaniline-N-oxide aldolase
EC 4.1.2.24
Class: Lyases > Carbon-carbon lyases > Aldehyde-lyases
Systematic name: N,N-dimethylaniline-N-oxide formaldehyde-lyase (N-methylaniline-forming)
Also called: microsomal oxidase II; microsomal N-oxide dealkylase; N,N-dimethylaniline-N-oxide formaldehyde-lyase

## Reaction
* N,N-dimethylaniline N-oxide = N-methylaniline + formaldehyde

## Reactions in KEGG
* N,N-Dimethylaniline N-oxide <=> N-Methylaniline + Formaldehyde (R03345)

## Substrates
* N,N-dimethylaniline N-oxide

## Products
* N-methylaniline; formaldehyde

## Comment
* Acts on various N,N-dialkylarylamides.

## History
* EC 4.1.2.24 created 1972

## References
* Machinist JM et al. Microsomal oxidases. II. Properties of a pork liver microsomal N-oxide dealkylase. Biochemistry 5:2939-43 (1966) PMID:5961882
